Anethole Trithione
Rattus norvegicus, Comparative Toxicogenomics Database, MeSH D000781

Anethole Trithione results in increased activity of protein:
- Nqo1 (PMID 12180195)
- Ugt1a1 (PMID 8339252)

Anethole Trithione results in decreased activity of protein:
- Maob (PMID 16252076)

Anethole Trithione results in increased expression of mRNA:
- Nqo1 (PMID 12180195)

Anethole Trithione results in increased expression of protein:
- Nqo1 (PMID 12180195)
